DCTPP1 (dCTP pyrophosphatase 1)
Signalling relations curated in SPIKE. Organism: Homo sapiens.

Interacts with: HLA-B (IP) [PMID 17353931]; NTAQ1 (Y2H) [PMID 16189514]; DCTPP1 (Y2H) [PMID 16169070]; DCTPP1 (Y2H) [PMID 16169070]; NIF3L1 (Y2H) [PMID 16189514]